Reaction: H(+) (MNXM1) + O-(S-3-oxooctanoylpantetheine-4'-phosphoryl)-L-serine residue (MNXM728610) + NADPH (MNXM738702) = NADP(+) (MNXM5) + O-(S-3R-hydroxyoctanoylpantetheine-4'-phosphoryl)-L-serine residue (MNXM725896)
Mass and charge balanced.
Compounds:
- H(+) (MNXM1; mnx:PROTON), H, charge 1, SMILES [H+]
- O-(S-3-oxooctanoylpantetheine-4'-phosphoryl)-L-serine residue (MNXM728610; chebi:78460), C22H37N3O10PS*2, charge -1, SMILES [*]N[C@@H](COP(=O)([O-])OCC(C)(C)[C@@H](O)C(=O)NCCC(=O)NCCSC(=O)CC(=O)CCCCC)C([*])=O
- NADPH (MNXM738702; chebi:57783), C21H26N7O17P3, charge -4, SMILES NC(=O)C1=CN([C@@H]2O[C@H](COP(=O)([O-])OP(=O)([O-])OC[C@H]3O[C@@H](N4C=NC5=C4N=CN=C5N)[C@H](OP(=O)([O-])[O-])[C@@H]3O)[C@@H](O)[C@H]2O)C=CC1
- NADP(+) (MNXM5; chebi:58349), C21H25N7O17P3, charge -3, SMILES NC(=O)C1=CC=C[N+]([C@@H]2O[C@H](COP(=O)([O-])OP(=O)([O-])OC[C@H]3O[C@@H](N4C=NC5=C4N=CN=C5N)[C@H](OP(=O)([O-])[O-])[C@@H]3O)[C@@H](O)[C@H]2O)=C1
- O-(S-3R-hydroxyoctanoylpantetheine-4'-phosphoryl)-L-serine residue (MNXM725896; chebi:78461), C22H39N3O10PS*2, charge -1, SMILES [*]N[C@@H](COP(=O)([O-])OCC(C)(C)[C@@H](O)C(=O)NCCC(=O)NCCSC(=O)C[C@H](O)CCCCC)C([*])=O

The same reaction in each source database:
- MetaCyc: a (3R)-3-hydroxyoctanoyl-[acp] + NADP+ <= a 3-oxooctanoyl-[acp] + NADPH + H+
- MetaCyc: a (3R)-3-hydroxyoctanoyl-[acp domain within a fatty acid synthase] + NADP+ <= a 3-oxooctanoyl-[acp domain within a fatty acid synthase] + NADPH + H+

Names: 3-oxo-octanoyl-[acyl-carrier protein] reductase; 3-oxoacyl-[acyl-carrier-protein] reductase; fatty-acid synthase system; fatty-acyl-CoA synthase system
EC numbers: 1.1.1.100 (3-oxoacyl-[acyl-carrier-protein] reductase); 2.3.1.85 (fatty-acid synthase system); 2.3.1.86 (fatty-acyl-CoA synthase system)
Source identifiers: MetaCyc RXN-9524, MetaCyc RXN66-623
MetaNetX MNXR152679
